Regulon: SpyM51573 regulon
Species: Streptococcus pyogenes str. Manfredo
Database: Abasy Atlas

Targets (30):
- rivRX, putative regulatory protein-RofA related
- SpyM50151, putative glycine-betaine binding permease protein
- SpyM50150, putative glycine betaine transport ATP-binding protein
- SpyM51387, major facilitator superfamily protein
- luxS (SpyM50442), S-ribosylhomocysteinase
- SpyM51701, transcriptional regulator
- SpyM50175, ABC transporter ATP-binding membrane protein
- SpyM51702, streptococcal phage-like DNAse
- SpyM50176, ABC transporter ATP-binding membrane protein
- SpyM51239, ABC-2 type transporter protein
- SpyM51698
- SpyM51824, hyaluronan synthase
- SpyM51674, dipeptide transport system permease protein DppB
- SpyM51677, dipeptide transport system ATP-binding protein DppF
- SpyM51676, dipeptide transport system ATP-binding protein DppD
- SpyM51673, dipeptide-binding extracellular protein
- SpyM51572, sensor histidine kinase
- SpyM51573, response regulator protein
- SpyM51675, dipeptide transport system permease protein DppC
- SpyM51825, UDP-glucose 6-dehydrogenase
- SpyM51826, UTP--glucose-1-phosphate uridylyltransferase 1
- arcA (SpyM50577), arginine deiminase
- SpyM51240, ABC-2 type transporter protein
- SpyM51241, ABC transporter ATP-binding protein
- SpyM51242, hypothetical protein
- SpyM51243, CAAX amino terminal protease family protein
- SpyM51244, streptolysin S biosynthesis protein
- SpyM51245, streptolysin S biosynthesis protein
- SpyM51246, streptolysin S biosynthesis protein
- SpyM51247, streptolysin S precursor
